Complex: CD2AP-CTNND1-NPHS1-TJP1 complex
Organism: Canis lupus familiaris
Source: CORUM 5.0

Subunits:
CD2AP
CTNND1
NPHS1
TJP1